# Aicardi-Goutieres syndrome
KEGG disease H00290
Category: Immune system disease

Aicardi-Goutieres Syndrome (AGS) is an autosomal recessive encephalopathy characterized by basal ganglia and white matter calcification in the presence of chronic cerebrospinal fluid lymphocytosis, and a raised level of cerebrospinal fluid IFNalpha. There is progressive neurological dysfunction resulting in a failure of development of expected physical and social skills. AGS presents in infancy and is lethal in ~40% of cases. It can be caused by mutations in the following genes, TREX1, RNaseH2 and SAMHD1 that lead to excessive intracellular accumulation of DNA and abnormal type I IFN metabolism.

Genes
  (AGS1) TREX1 (three prime repair exonuclease 1)
  (AGS2) RNASEH2B (ribonuclease H2 subunit B)
  (AGS3) RNASEH2C (ribonuclease H2 subunit C)
  (AGS4) RNASEH2A (ribonuclease H2 subunit A)
  (AGS5) SAMHD1 (SAM and HD domain containing deoxynucleoside triphosphate triphosphohydrolase 1)
  (AGS6) ADAR (adenosine deaminase RNA specific)
  (AGS7) IFIH1 (interferon induced with helicase C domain 1)
  (AGS8) LSM11 (LSM11, U7 small nuclear RNA associated)
  (AGS9) RNU7-1 (RNA, U7 small nuclear 1)

Pathways
  DNA replication (hsa03030)
  Cytosolic DNA-sensing pathway (hsa04623)
  RIG-I-like receptor signaling pathway (hsa04622)

Networks
  DNA replication (nt06509)
  RLR signaling (nt06519)
  CGAS-STING signaling (nt06520)

Parent group
  Inherited autoinflammatory disease

Classification
  Human diseases in ICD-11 classification > 05 Endocrine, nutritional or metabolic diseases > Metabolic disorders > Inborn errors of metabolism > 5C55  Inborn errors of purine, pyrimidine or nucleotide metabolism
  Human diseases in ICD-11 classification > 08 Diseases of the nervous system > Disorders with neurocognitive impairment as a major feature > 8A2Y  Other specified disorders with neurocognitive impairment as a major feature
  Pathway-based classification of diseases > Replication, repair and transcription > nt06509  DNA replication
  Pathway-based classification of diseases > Immune system > nt06519  RLR signaling
  Pathway-based classification of diseases > Immune system > nt06520  CGAS-STING signaling

Cross-references
  ICD-11: 5C55.2 8A2Y
  MeSH: C535607 C535608
  OMIM: 225750 610181 610329 610333 612952 615010 615846 619486 619487

References
  Stephenson JB. Aicardi-Goutieres syndrome (AGS). Eur J Paediatr Neurol 12:355-8 (2008) doi:10.1016/j.ejpn.2007.11.010
  Lindahl T et al. Biochemical properties of mammalian TREX1 and its association with DNA replication and inherited inflammatory disease. Biochem Soc Trans 37:535-8 (2009) PMID:19442247 [TREX1]
  Rice GI et al. Mutations involved in Aicardi-Goutieres syndrome implicate SAMHD1 as regulator of the innate immune response. Nat Genet 41:829-32 (2009) PMID:19525956 [SAMHD1]
  Chon H et al. Contributions of the two accessory subunits, RNASEH2B and RNASEH2C, to the activity and properties of the human RNase H2 complex. Nucleic Acids Res 37:96-110 (2009) PMID:19015152 [RNASEH2A, RNASEH2B, RNASEH2C]
  Crow YJ et al. Mutations in ADAR1, IFIH1, and RNASEH2B presenting as spastic paraplegia. Neuropediatrics 45:386-93 (2014) PMID:25243380 [ADAR, IFIH1, RNASEH2B]
  Uggenti C et al. cGAS-mediated induction of type I interferon due to inborn errors of histone pre-mRNA processing. Nat Genet 52:1364-1372 (2020) PMID:33230297 [LSM11, RNU7-1]
